Ortholog: zinc finger protein-like protein
KEGG ortholog K16276
Symbol: BTS

Functional classification
  KEGG Orthology (KO) > Brite Hierarchies > Protein families: genetic information processing > Ubiquitin system
  Ubiquitin system > Ubiquitin ligases (E3) > Single Ring-finger type E3 > Other single Ring-finger type E3

Genes in model organisms
  Arabidopsis thaliana (thale cress): AT1G18910, AT1G74770, BTS
  Oryza sativa japonica (Japanese rice): 4327944, 4339530

References
  Long TA et al. The bHLH transcription factor POPEYE regulates response to iron deficiency in Arabidopsis roots. Plant Cell 22:2219-36 (2010) doi:10.1105/tpc.110.074096
